MYO15A: pathway-derived functional interactions
Reactome functional interaction network. Organism: Homo sapiens.

- MYO15A is acted on by [activation] OTOG, OTOGL, STRC.
- MYO15A is functionally linked, without direction, to [same complex] CAPZA1, CAPZA2, CAPZB, CASK, CDH23, CIB2, CLIC5, EPB41L1, EPB41L3, EPS8, EPS8L2, ESPN, ESPNL, EZR, FSCN2, GRXCR1, GRXCR2, GSN, LHFPL5, MPP1, MSN, MYH9, MYO1C, MYO3A, MYO3B, MYO7A, PCDH15, PJVK, PLS1, RDX, RIPOR2, SPTAN1, SPTBN1, TMC1, TMC2, TMIE, TPRN, TRIOBP, TWF1, TWF2, USH1C, USH1G, WHRN, XIRP2.